Organism: Homo sapiens
Source: miRTarBase
Content: experimentally tested microRNA to target interactions; genes are those of the organism named

Weak evidence from HITS-CLIP, PMID 19536157 (13):
ABCG5 CACFD1 CALR CGN NCKAP1 RAB6B RANBP6 RGP1 RRP8 SKA1 SLC35F2 SLFN5 ZNF510

Weak evidence from HITS-CLIP, PMID 21572407 (2):
- EIF4A2 (eukaryotic translation initiation factor 4A2)
- SMIM19 (small integral membrane protein 19)

Weak evidence from HITS-CLIP, PMID 23313552 (69):
- AEN (apoptosis enhancing nuclease)
- ALG1 (ALG1 chitobiosyldiphosphodolichol beta-mannosyltransferase)
- ANAPC16 (anaphase promoting complex subunit 16)
- CCDC80 (coiled-coil domain containing 80)
- CD300LG (CD300 molecule like family member g)
- DHX36 (DEAH-box helicase 36)
- DNAJC28 (DnaJ heat shock protein family (Hsp40) member C28)
- ELAPOR1 (endosome-lysosome associated apoptosis and autophagy regulator 1)
- EMP2 (epithelial membrane protein 2)
- EXOSC6 (exosome component 6)
- FOXJ3 (forkhead box J3)
- GLP2R (glucagon like peptide 2 receptor)
- GLUL (glutamate-ammonia ligase)
- GNS (glucosamine (N-acetyl)-6-sulfatase)
- IFNLR1 (interferon lambda receptor 1)
- IREB2 (iron responsive element binding protein 2)
- KCNJ15 (potassium inwardly rectifying channel subfamily J member 15)
- KIF5B (kinesin family member 5B)
- KLF2 (KLF transcription factor 2)
- KLHL26 (kelch like family member 26)
- LAMP3 (lysosome associated membrane protein 3)
- LRTOMT (leucine rich transmembrane and O-methyltransferase domain containing)
- LYRM4 (LYR motif containing 4)
- MAGI3 (membrane associated guanylate kinase, WW and PDZ domain containing 3)
- MAST3 (microtubule associated serine/threonine kinase 3)
- MON2 (MON2 regulator of endosome-to-Golgi trafficking)
- MRO (maestro)
- MYO10 (myosin X)
- MYOM2 (myomesin 2)
- MYPN (myopalladin)
- NEO1 (neogenin 1)
- NLRC3 (NLR family CARD domain containing 3)
- NOA1 (nitric oxide associated 1)
- NUP205 (nucleoporin 205)
- OTUD3 (OTU deubiquitinase 3)
- OTUD7B (OTU deubiquitinase 7B)
- PRECSIT (p53 regulated carcinoma associated Stat3 activating long intergenic non-protein coding transcript)
- PTDSS2 (phosphatidylserine synthase 2)
- PTPRF (protein tyrosine phosphatase receptor type F)
- PURB (purine rich element binding protein B)
- RBM28 (RNA binding motif protein 28)
- RDH13 (retinol dehydrogenase 13)
- RNF207 (ring finger protein 207)
- RSRC1 (arginine and serine rich coiled-coil 1)
- SAMD15 (sterile alpha motif domain containing 15)
- SCIMP (SLP adaptor and CSK interacting membrane protein)
- SCUBE3 (signal peptide, CUB domain and EGF like domain containing 3)
- SLC10A6 (solute carrier family 10 member 6)
- SLC11A2 (solute carrier family 11 member 2)
- SMTNL2 (smoothelin like 2)
- SMU1 (SMU1 DNA replication regulator and spliceosomal factor)
- SOAT1 (sterol O-acyltransferase 1)
- SOD2 (superoxide dismutase 2)
- SPRING1 (SREBF pathway regulator in golgi 1)
- STEEP1 (STING1 ER exit protein 1)
- STOM (stomatin)
- TAF8 (TATA-box binding protein associated factor 8)
- TBC1D15 (TBC1 domain family member 15)
- TNPO3 (transportin 3)
- TOR1AIP2 (torsin 1A interacting protein 2)
- TRIM45 (tripartite motif containing 45)
- TVP23C (trans-golgi network vesicle protein 23 homolog C)
- UBE2D3 (ubiquitin conjugating enzyme E2 D3)
- UBQLN1 (ubiquilin 1)
- ZC3HAV1L (ZC3HAV1 like)
- ZNF264 (zinc finger protein 264)
- ZNF528 (zinc finger protein 528)
- ZNF552 (zinc finger protein 552)
- ZNF845 (zinc finger protein 845)

Weak evidence from HITS-CLIP, PMID 23824327 (27):
- COA4 (cytochrome c oxidase assembly factor 4 homolog)
- BLOC1S5 (biogenesis of lysosomal organelles complex 1 subunit 5)
- PRRG3 (proline rich and Gla domain 3)
- LINC00598 (long independently transcribed non-coding RNA 598)
- HASPIN (histone H3 associated protein kinase)
- PTGES3L (prostaglandin E synthase 3 like)
- ANKMY1 (ankyrin repeat and MYND domain containing 1)
- MSMO1 (methylsterol monooxygenase 1)
- PAPLN (papilin, proteoglycan like sulfated glycoprotein)
- TTC28 (tetratricopeptide repeat domain 28)
- RAD51 (RAD51 recombinase)
- TRPM7 (transient receptor potential cation channel subfamily M member 7)
- FASN (fatty acid synthase)
- ERCC6L2 (ERCC excision repair 6 like 2)
- ORMDL3 (ORMDL sphingolipid biosynthesis regulator 3)
- PRRC2B (proline rich coiled-coil 2B)
- UTP15 (UTP15 small subunit processome component)
- MCL1 (MCL1 apoptosis regulator, BCL2 family member)
- VPS52 (VPS52 subunit of GARP complex)
- RAB23 (RAB23, member RAS oncogene family)
- NOL9 (nucleolar protein 9)
- SLC2A4 (solute carrier family 2 member 4)
- BRPF3 (bromodomain and PHD finger containing 3)
- RORB (RAR related orphan receptor B)
- SLC25A2 (solute carrier family 25 member 2)
- VPS8 (VPS8 subunit of CORVET complex)
- ARID4A (AT-rich interaction domain 4A)

Weak evidence from HITS-CLIP, PMID 27418678 (1):
MPI

Weak evidence from PAR-CLIP, PMID 20371350 (8):
ZDHHC18 FTH1 TXNIP PRICKLE1 FAM117B SIX4 CBX3 ACOT9

Weak evidence from PAR-CLIP, PMID 21572407 (8):
- GGCX (gamma-glutamyl carboxylase)
- SLC7A5P2 (solute carrier family 7 member 5 pseudogene 2)
- DTX4 (deltex E3 ubiquitin ligase 4)
- RAG1 (recombination activating 1)
- MYORG (myogenesis regulating glycosidase)
- TSLIG1 (tRNA splicing ligase complex subunit 1)
- NT5DC3 (5'-nucleotidase domain containing 3)
- ZNF136 (zinc finger protein 136)

Weak evidence from PAR-CLIP, PMID 22012620 (13):
- TNKS2 (tankyrase 2)
- SULT1B1 (sulfotransferase family 1B member 1)
- C3orf36 (chromosome 3 putative open reading frame 36)
- TGOLN2 (trans-golgi network protein 2)
- KIAA1958 (KIAA1958)
- SHOX2 (SHOX homeobox 2)
- ATRNL1 (attractin like 1)
- SELENOS (selenoprotein S)
- BCL2L15 (BCL2 like 15)
- FSIP2 (fibrous sheath interacting protein 2)
- ELP3 (elongator acetyltransferase complex subunit 3)
- RSL1D1 (ribosomal L1 domain containing 1)
- BEST3 (bestrophin 3)

Weak evidence from PAR-CLIP, PMID 22100165 (2):
- SEMA4G (semaphorin 4G)
- TMC5 (transmembrane channel like 5)

Weak evidence from PAR-CLIP, PMID 22291592 (1):
- ARHGEF28 (Rho guanine nucleotide exchange factor 28)

Weak evidence from PAR-CLIP, PMID 23446348 (18):
- AOPEP (aminopeptidase O (putative))
- BCKDK (branched chain keto acid dehydrogenase kinase)
- BMP2K (BMP2 inducible kinase)
- C18orf32 (chromosome 18 open reading frame 32)
- CEP170 (centrosomal protein 170)
- COX6B1 (cytochrome c oxidase subunit 6B1)
- EMC7 (ER membrane protein complex subunit 7)
- IGF1 (insulin like growth factor 1)
- KCNJ4 (potassium inwardly rectifying channel subfamily J member 4)
- KPNA1 (karyopherin subunit alpha 1)
- KPNA4 (karyopherin subunit alpha 4)
- MTRNR2L6 (MT-RNR2 like 6 (pseudogene))
- NUP50 (nucleoporin 50)
- PAFAH1B1 (platelet activating factor acetylhydrolase 1b regulatory subunit 1)
- PGPEP1 (pyroglutamyl-peptidase I)
- PRR11 (proline rich 11)
- TCEA3 (transcription elongation factor A3)
- ZNF345 (zinc finger protein 345)

Weak evidence from PAR-CLIP, PMID 23592263 (15):
- DOCK11 (dedicator of cytokinesis 11)
- MAPKAPK5 (MAPK activated protein kinase 5)
- NUDT19 (nudix hydrolase 19)
- HEXA (hexosaminidase subunit alpha)
- ZNF669 (zinc finger protein 669)
- VPS37C (VPS37C subunit of ESCRT-I)
- ZNF788P (zinc finger family member 788, pseudogene)
- ZNF639 (zinc finger protein 639)
- CYP8B1 (cytochrome P450 family 8 subfamily B member 1)
- FLYWCH2 (FLYWCH family member 2)
- ATP6V0A2 (ATPase H+ transporting V0 subunit a2)
- CTSV (cathepsin V)
- AGBL5 (AGBL carboxypeptidase 5)
- TMEM41B (transmembrane protein 41B)
- AGXT (alanine--glyoxylate aminotransferase)

Weak evidence from PAR-CLIP, PMID 24398324 (3):
- DNAJA1 (DnaJ heat shock protein family (Hsp40) member A1)
- MTRNR2L10 (MT-RNR2 like 10 (pseudogene))
- SYPL1 (synaptophysin like 1)

Weak evidence from PAR-CLIP, PMID 26701625 (7):
E2F6, IQSEC2, MOB1B, PITPNM3, SF1, TBC1D20, ZC3H12C

Weak evidence from PAR-CLIP, PMID 27292025 (68):
TMEM154 LY6K RIPPLY3 ORC2 GON7 RPL12 PARVB ACOX1 SLFN12L KIAA0513 SAMD5 ZKSCAN7 PTGIS PSD4 POU2F3 SFXN1 SIRT3 PROSER2 FAT3 IER5 FBXL3 RAB5B AGAP9 LZIC SP140L
ATP5MC3 ZNF699 GRSF1 GRK4 CEP43 DSC3 LETM1 ZNF124 POLR1G OCLN CLCC1 SLC27A1 NUDCD2 LUZP2 PPM1K OTULIN ZNF442 PDK3 RAP1A ADA2 FKBP5 TPGS1 RMDN1 PON1 HOGA1
PTPRB RGS9BP CTH FUS MED29 WDR76 C1GALT1C1 APOL6 EPCIP-AS1 TTL PTCD2 GRWD1 ZMAT2 CGNL1 HSD17B12 PGAP1 NCKIPSD DPPA4

microRNA: hsa-miR-6771-3p
